Compound: Deoxynucleoside triphosphate
KEGG compound C00677
Also called: 2'-Deoxyribonucleoside 5'-triphosphate; 2'-Deoxyribonucleoside triphosphate

## Properties
Formula: C5H12O12P3R

## Reactions
Deoxynucleoside triphosphate + DNA(n) <=> Diphosphate + DNA(n+1) (R00379, EC 2.7.7.31, 2.7.7.49)
Deoxynucleoside triphosphate + Thioredoxin disulfide + H2O <=> Ribonucleoside triphosphate + Thioredoxin (R04315, EC 1.17.4.2)
Ribonucleoside triphosphate + Formate <=> Deoxynucleoside triphosphate + CO2 + H2O (R11592, EC 1.1.98.6)

## Networks
CGAS-STING signaling (nt06520)

## Comment
Generic compound in reaction hierarchy

## Cross-references
PubChem: 3946
ChEBI: 16381
